Sabizabulin (USAN/INN)
KEGG drug D12519

[Properties]
  Formula: C21H19N3O4
  Exact mass: 377.1376
  Mol weight: 377.39

[Efficacy]
  Antineoplastic, Tubulin polymerization inhibitor

[Pathways of the targets]
  Gap junction (hsa04540)

[Classification]
  Target-based classification of drugs > Not elsewhere classified > Cellular process > Cytoskeleton > TUBB

[Comment]
  Chemical structure group: DG03253

[Cross-references]
  CAS: 1332881-26-1
  PubChem: 497620932
  PDB-CCD: KUM[PDBj]
